Candidate Homo sapiens genes, from OCR of the figure and alias matching: DDIT3

Caption: Distribution of Actinidia ESTs in the quinate biosynthetic pathway. Previously published sequences in GenBank belonging to the quinate biosynthetic pathway [] were used to identify genes in the Actinidia EST database. The number of ESTs found in the Actinidia EST database for each step of each pathways is shown. Dehydroquinate dehydratase and shikimate dehydrogenase are two activities of a single bifunctional enzyme encoded by one gene [].
Paper: Analysis of expressed sequence tags from Actinidia: applications of a cross species EST database for gene discovery in the areas of flavor, health, color and ripening. Ross N Crowhurst, et al. BMC Genomics. 2008;9:351-351. PMC2515324, F10
Pathway figure: Distribution of Actinidia ESTs in the quinate biosynthetic pathway
